Organism: Salmonella newport (strain SL254)

Sub-pathway: (R)-pantoate from 3-methyl-2-oxobutanoate
Step 1 of 2: 3-methyl-2-oxobutanoate hydroxymethyltransferase, gene panB (SNSL254_A0199), UniProt B4SUA8, EC 2.1.2.11
  (6R)-5,10-methylene-5,6,7,8-tetrahydrofolate + 3-methyl-2-oxobutanoate + H2O = 2-dehydropantoate + (6S)-5,6,7,8-tetrahydrofolate [RHEA:11824]
  Cofactors: Mg(2+)
  Location: Cytoplasm
  Evidence for the pathway: by sequence model

Sub-pathway: beta-alanine from L-aspartate
Step 1 of 1: Aspartate 1-decarboxylase, gene panD (SNSL254_A0197), UniProt B4SUA6, EC 4.1.1.11
  L-aspartate + H(+) = beta-alanine + CO2 [RHEA:19497]
  Cofactors: pyruvate
  Location: Cytoplasm
  Evidence for the pathway: by sequence model

Sub-pathway: (R)-pantothenate from (R)-pantoate and beta-alanine
Step 1 of 1: Pantothenate synthetase, gene panC (SNSL254_A0198), UniProt B4SUA7, EC 6.3.2.1
  (R)-pantoate + beta-alanine + ATP = (R)-pantothenate + AMP + diphosphate + H(+) [RHEA:10912]
  Location: Cytoplasm
  Evidence for the pathway: by sequence model

Pathway: (R)-pantothenate biosynthesis (cofactor biosynthesis) in Salmonella newport (strain SL254).
